penta-methyl hexacosanoate (cpd16020) in ModelSEED biochemistry

formula C31H61O2, charge -1, mass 465.0

BiGG pmhexc

Formed in:
- 2 NADPH + 3 H+ + D-methylmalonyl-CoA + tri-methyl lignoceric acid <=> H2O + 2 NADP + CoA + CO2 + penta-methyl hexacosanoate (rxn10717)
- 2 NADPH + 3 H+ + D-methylmalonyl-CoA + tetra-methyl-lignoceric-acid <=> H2O + 2 NADP + CoA + CO2 + penta-methyl hexacosanoate (rxn13474)
Consumed in:
- 2 NADPH + 3 H+ + D-methylmalonyl-CoA + penta-methyl hexacosanoate <=> H2O + 2 NADP + CoA + CO2 + hexa-methyl octacosanoate (rxn10702)